Organism: Homo sapiens
Source: OmniPath curated transcription factor targets

Targets, with the resources that list them (1):
- NR1H3 (nuclear receptor subfamily 1 group H member 3): KEGG

Transcription factor: ALOX15 (arachidonate 15-lipoxygenase)
